# beta-Terpineol
KEGG compound C17517

Properties:
* Formula: C10H18O
* Exact mass: 154.1358
* Mol weight: 154.25

Classification:
* Lipids > PR  Prenol lipids > PR01 Isoprenoids > PR0102 C10 isoprenoids (monoterpenes) > PR010209 Menthane monoterpenoids

Cross-references:
* CAS: 138-87-4
* PubChem: 96023862
* KNApSAcK: C00048331
* NIKKAJI: J5.638C
